8-((4-chlorophenyl)thio)cyclic-3',5'-AMP
Mus musculus, Comparative Toxicogenomics Database, MeSH C015929

8-((4-chlorophenyl)thio)cyclic-3',5'-AMP results in increased expression of mRNA:
- Abcb11, Abcb1a, Abcc2, Abcg2, Nfe2l2, Nr1i2, Nr1i3, Slc10a1, Slco1a1, Slco1a4, Slco1b2 (PMID 27160211)
- Bcl2l11 (PMID 14996839)

8-((4-chlorophenyl)thio)cyclic-3',5'-AMP results in increased expression of protein:
- Abca1 (PMID 16415093)
- Bcl2l11 (PMID 14996839)

8-((4-chlorophenyl)thio)cyclic-3',5'-AMP results in increased activity of protein:
- Casp3 (PMID 14996839)

Interactions in context:
- Mevalonic Acid inhibits the reaction [mevastatin inhibits the reaction [8-((4-chlorophenyl)thio)cyclic-3',5'-AMP results in increased expression of ABCA1 protein]] (PMID 16415093)
- pitavastatin inhibits the reaction [8-((4-chlorophenyl)thio)cyclic-3',5'-AMP results in increased expression of ABCA1 protein] (PMID 16415093)
- BCL2L11 protein results in increased susceptibility to 8-((4-chlorophenyl)thio)cyclic-3',5'-AMP (PMID 14996839)
- NR1H2 gene mutant form inhibits the reaction [pitavastatin inhibits the reaction [8-((4-chlorophenyl)thio)cyclic-3',5'-AMP results in increased export of Cholesterol]] (PMID 16415093)
- NR1H3 gene mutant form inhibits the reaction [pitavastatin inhibits the reaction [8-((4-chlorophenyl)thio)cyclic-3',5'-AMP results in increased export of Cholesterol]] (PMID 16415093)

Effects on cell and tissue processes:
- 8-((4-chlorophenyl)thio)cyclic-3',5'-AMP results in increased apoptotic process, in T-Lymphocytes, Cell Line, Tumor (PMID 14996839)
- 8-((4-chlorophenyl)thio)cyclic-3',5'-AMP results in increased bile acid secretion, in Hepatocytes, Cells, Cultured (PMID 27160211)
- [8-((4-chlorophenyl)thio)cyclic-3',5'-AMP results in increased bile acid secretion] which results in increased secretion of cholyl-lysylfluorescein, in Hepatocytes, Cells, Cultured (PMID 27160211)
- 8-((4-chlorophenyl)thio)cyclic-3',5'-AMP promotes the reaction [pitavastatin results in increased negative regulation of sterol biosynthetic process], in Macrophages, Cell Line (PMID 16415093)
- 8-((4-chlorophenyl)thio)cyclic-3',5'-AMP promotes the reaction [pitavastatin results in increased negative regulation of sterol biosynthetic process], in Macrophages, Peritoneal, Cells, Cultured (PMID 16415093)
- 8-((4-chlorophenyl)thio)cyclic-3',5'-AMP results in increased negative regulation of sterol biosynthetic process, in Macrophages, Cell Line (PMID 16415093)
- 8-((4-chlorophenyl)thio)cyclic-3',5'-AMP inhibits the reaction [Hemin results in increased positive regulation of cell death], in Cerebral Cortex, Neurons, Cells, Cultured (PMID 25451967)
- [22-hydroxycholesterol co-treated with Alitretinoin] inhibits the reaction [8-((4-chlorophenyl)thio)cyclic-3',5'-AMP results in increased positive regulation of lipid transport], in Macrophages, Cell Line (PMID 16415093)
- [22-hydroxycholesterol co-treated with Alitretinoin] inhibits the reaction [8-((4-chlorophenyl)thio)cyclic-3',5'-AMP results in increased positive regulation of lipid transport], in Macrophages, Peritoneal, Cells, Cultured (PMID 16415093)
- [22-hydroxycholesterol co-treated with Alitretinoin] inhibits the reaction [[8-((4-chlorophenyl)thio)cyclic-3',5'-AMP results in increased positive regulation of lipid transport] which results in increased export of Cholesterol], in Macrophages, Cell Line (PMID 16415093)
- [22-hydroxycholesterol co-treated with Alitretinoin] inhibits the reaction [[8-((4-chlorophenyl)thio)cyclic-3',5'-AMP results in increased positive regulation of lipid transport] which results in increased export of Cholesterol], in Macrophages, Peritoneal, Cells, Cultured (PMID 16415093)
- [22-hydroxycholesterol co-treated with Alitretinoin] inhibits the reaction [[8-((4-chlorophenyl)thio)cyclic-3',5'-AMP results in increased positive regulation of lipid transport] which results in increased export of Phospholipids], in Macrophages, Cell Line (PMID 16415093)
- 22-hydroxycholesterol inhibits the reaction [mevastatin inhibits the reaction [[8-((4-chlorophenyl)thio)cyclic-3',5'-AMP results in increased positive regulation of lipid transport] which results in increased export of Cholesterol]], in Macrophages, Cell Line (PMID 16415093)
- 22-hydroxycholesterol inhibits the reaction [pitavastatin inhibits the reaction [8-((4-chlorophenyl)thio)cyclic-3',5'-AMP results in increased positive regulation of lipid transport]], in Macrophages, Cell Line (PMID 16415093)
- 8-((4-chlorophenyl)thio)cyclic-3',5'-AMP results in increased positive regulation of lipid transport, in Macrophages, Cell Line (PMID 16415093)
- 8-((4-chlorophenyl)thio)cyclic-3',5'-AMP results in increased positive regulation of lipid transport, in Macrophages, Peritoneal, Cells, Cultured (PMID 16415093)
- [8-((4-chlorophenyl)thio)cyclic-3',5'-AMP results in increased positive regulation of lipid transport] which results in increased export of Cholesterol, in Macrophages, Cell Line (PMID 16415093)
- [8-((4-chlorophenyl)thio)cyclic-3',5'-AMP results in increased positive regulation of lipid transport] which results in increased export of Cholesterol, in Macrophages, Peritoneal, Cells, Cultured (PMID 16415093)
- [8-((4-chlorophenyl)thio)cyclic-3',5'-AMP results in increased positive regulation of lipid transport] which results in increased export of Phospholipids, in Macrophages, Cell Line (PMID 16415093)
- Cholesterol, LDL inhibits the reaction [8-((4-chlorophenyl)thio)cyclic-3',5'-AMP results in increased positive regulation of lipid transport], in Macrophages, Cell Line (PMID 16415093)
- Cholesterol, LDL inhibits the reaction [8-((4-chlorophenyl)thio)cyclic-3',5'-AMP results in increased positive regulation of lipid transport], in Macrophages, Peritoneal, Cells, Cultured (PMID 16415093)
- Cholesterol, LDL inhibits the reaction [[8-((4-chlorophenyl)thio)cyclic-3',5'-AMP results in increased positive regulation of lipid transport] which results in increased export of Cholesterol], in Macrophages, Cell Line (PMID 16415093)
- Cholesterol, LDL inhibits the reaction [[8-((4-chlorophenyl)thio)cyclic-3',5'-AMP results in increased positive regulation of lipid transport] which results in increased export of Cholesterol], in Macrophages, Peritoneal, Cells, Cultured (PMID 16415093)
- Cholesterol, LDL inhibits the reaction [[8-((4-chlorophenyl)thio)cyclic-3',5'-AMP results in increased positive regulation of lipid transport] which results in increased export of Phospholipids], in Macrophages, Cell Line (PMID 16415093)
- Mevalonic Acid inhibits the reaction [mevastatin inhibits the reaction [[8-((4-chlorophenyl)thio)cyclic-3',5'-AMP results in increased positive regulation of lipid transport] which results in increased export of Cholesterol]], in Macrophages, Cell Line (PMID 16415093)
- Mevalonic Acid inhibits the reaction [pitavastatin inhibits the reaction [8-((4-chlorophenyl)thio)cyclic-3',5'-AMP results in increased positive regulation of lipid transport]], in Macrophages, Cell Line (PMID 16415093)
- mevastatin inhibits the reaction [8-((4-chlorophenyl)thio)cyclic-3',5'-AMP results in increased positive regulation of lipid transport], in Macrophages, Cell Line (PMID 16415093)
- mevastatin inhibits the reaction [8-((4-chlorophenyl)thio)cyclic-3',5'-AMP results in increased positive regulation of lipid transport], in Macrophages, Peritoneal, Cells, Cultured (PMID 16415093)
- mevastatin inhibits the reaction [[8-((4-chlorophenyl)thio)cyclic-3',5'-AMP results in increased positive regulation of lipid transport] which results in increased export of Cholesterol], in Macrophages, Cell Line (PMID 16415093)
- mevastatin inhibits the reaction [[8-((4-chlorophenyl)thio)cyclic-3',5'-AMP results in increased positive regulation of lipid transport] which results in increased export of Cholesterol], in Macrophages, Peritoneal, Cells, Cultured (PMID 16415093)
- mevastatin inhibits the reaction [[8-((4-chlorophenyl)thio)cyclic-3',5'-AMP results in increased positive regulation of lipid transport] which results in increased export of Phospholipids], in Macrophages, Cell Line (PMID 16415093)
- pitavastatin inhibits the reaction [8-((4-chlorophenyl)thio)cyclic-3',5'-AMP results in increased positive regulation of lipid transport], in Macrophages, Cell Line (PMID 16415093)
- pitavastatin inhibits the reaction [8-((4-chlorophenyl)thio)cyclic-3',5'-AMP results in increased positive regulation of lipid transport], in Macrophages, Peritoneal, Cells, Cultured (PMID 16415093)
- pitavastatin inhibits the reaction [[8-((4-chlorophenyl)thio)cyclic-3',5'-AMP results in increased positive regulation of lipid transport] which results in increased export of Cholesterol], in Macrophages, Cell Line (PMID 16415093)
- pitavastatin inhibits the reaction [[8-((4-chlorophenyl)thio)cyclic-3',5'-AMP results in increased positive regulation of lipid transport] which results in increased export of Cholesterol], in Macrophages, Peritoneal, Cells, Cultured (PMID 16415093)
- pitavastatin inhibits the reaction [[8-((4-chlorophenyl)thio)cyclic-3',5'-AMP results in increased positive regulation of lipid transport] which results in increased export of Phospholipids], in Macrophages, Cell Line (PMID 16415093)
- 8-((4-chlorophenyl)thio)cyclic-3',5'-AMP results in increased xenobiotic export from cell, in Hepatocytes, Cells, Cultured (PMID 27160211)
- [8-((4-chlorophenyl)thio)cyclic-3',5'-AMP results in increased xenobiotic export from cell] which results in increased secretion of Rosuvastatin Calcium, in Hepatocytes, Cells, Cultured (PMID 27160211)
